Pathway figure: TLR7/9 Signaling pathway leading to the production of proinflammatory cytokines and type I IFN
Paper: Targeting Toll-Like Receptors for Treatment of SLE. Christopher G. Horton, et al. Mediators Inflamm. 2010;2010:498980. PMC2945668, F1
Candidate Homo sapiens genes, from OCR of the figure and alias matching: TLR9, TLR7, MYD88, IRAK1, IRAK4, TRAF6, IRF5, IRF7

Caption: TLR7/9 Signaling pathway leading to the production of proinflammatory cytokines and type I IFN. Receptor recognizes nucleic acid ligand and recruits adaptor protein MyD88. MyD88 attracts kinases IRAK1 and IRAK4 to the complex, which can then activate TRAF6. Activated TRAF6 leads to the stimulation of transcription factors NFκB, IRF5, and IRF7 to produce cytokines and type I IFN. IRF7 has been identified as the primary factor in production of type I IFN, but there is evidence that IRF5 can also contribute to type I IFN production [].
